GPAA1
Organism: Homo sapiens

Complexes listed under this subunit:
1. HT_DM_Cluster258: GPAA1, PNLIP, PNLIPRP1, PNLIPRP2, PNLIPRP3, MYPOP [Compleat; PMID 22036573]